Organism: Brucella melitensis biotype 1 (strain ATCC 23456 / CCUG 17765 / NCTC 10094 / 16M)

Sub-pathway: UDP from UMP (UMPK route)
Step 1 of 1: Uridylate kinase, gene pyrH (BMEI0825), UniProt Q8YHH4, EC 2.7.4.22
  UMP + ATP = UDP + ADP [RHEA:24400]
  Regulation: Allosterically activated by GTP. Inhibited by UTP.
  Location: Cytoplasm
  Evidence for the pathway: by sequence model

Sub-pathway: CTP from UDP
Step 2 of 2: CTP synthase, gene pyrG (BMEI0849), UniProt Q8YHF2, EC 6.3.4.2
  UTP + L-glutamine + ATP + H2O = CTP + L-glutamate + ADP + phosphate + 2 H(+) [RHEA:26426]
  L-glutamine + H2O = L-glutamate + NH4(+) [RHEA:15889]
  UTP + NH4(+) + ATP = CTP + ADP + phosphate + 2 H(+) [RHEA:16597]
  Regulation: Allosterically activated by GTP, when glutamine is the substrate; GTP has no effect on the reaction when ammonia is the substrate. The allosteric effector GTP functions by stabilizing the protein conformation that binds the tetrahedral intermediate(s) formed during glutamine hydrolysis. Inhibited by the product CTP, via allosteric rather than competitive inhibition.
  Evidence for the pathway: by sequence model

Pathway: CTP biosynthesis via de novo pathway (pyrimidine metabolism) in Brucella melitensis biotype 1 (strain ATCC 23456 / CCUG 17765 / NCTC 10094 / 16M).
